Chorismate Biosynthesis (SMP0000836, PW000816)

Organism: Escherichia coli
Category: Metabolite Pathway / Metabolic

Description
Chorismate is an intermediate in tyrosine, phenylalanine and tryptophan synthesis and a precursor for folic acid, ubiquinone, enterochelin and menaquinone. Three enzymes catalyze the first step in chorismate biosynthesis. Synthesis may be reduced by feedback inhibition of tyrosine, phenylalanine and tryptophan to the enzymes. The biosynthesis of chorismate starts with D-Erythrose-4-phosphate getting transformed into 3-deoxy-D-arabino-heptulosonate-7-phosphate through a phospho-2-dehydro-3-deoxyheptonate aldolase. This is followed by a 3-dehydroquinate synthase converting the 3-deoxy-D-arabino-heptulosonate-7-phosphate into a 3-dehydroquinate which in turn is conveted to 3-dehydroshikimate through a 3-dehydroquinate dehydratase. At this point 3-dehydroshikimate can be turned into Shikimic acid through 2 different reactions involving Quinate/shikimate dehydrogenase and shikimate dehydrogenase 2. Shikimic acid is phosphorylated by Shikimate kinase 2 into shikimate 3-phosphate. Shikimate 3- phophate and a phosphoenolpyruvic acid are then joined through a 3-phosphoshikimate 1-carboxyvinyltransferase to produce a 5-enoylpyruvyl-shikimate 3-phosphate while releasing a phosphate. This in turn produces our final product Chorismate through a chorismate synthase.

Reactions
1. Quinate + NADP <=> 3-Dehydroquinate + Hydrogen Ion + NADPH; catalyst: shikimate dehydrogenase / quinate dehydrogenase (ydiB)
2. 3-Dehydroquinate => Water + 3-dehydroshikimate; catalyst: 3-dehydroquinate dehydratase (aroD); EC 4.2.1.10
3. Hydrogen Ion + 3-dehydroshikimate + NADPH => Shikimic acid + NADP; catalyst: shikimate dehydrogenase / quinate dehydrogenase (ydiB); EC 1.1.1.282; in Cytosol
4. Shikimic acid + Adenosine triphosphate => Adenosine diphosphate + Hydrogen Ion + shikimate 3-phosphate; catalyst: Shikimate kinase 2 (aroL); EC 2.7.1.71
5. shikimate 3-phosphate + Phosphoenolpyruvic acid => 5-enolpyruvyl-shikimate 3-phosphate + Phosphate; catalyst: 3-phosphoshikimate 1-carboxyvinyltransferase (aroA); EC 2.5.1.19
6. 5-enolpyruvyl-shikimate 3-phosphate => Phosphate + Chorismate; catalyst: chorismate synthase (aroC); EC 4.2.3.5
7. Hydrogen Ion + 3-dehydroshikimate + NADPH => Shikimic acid + NADP; catalyst: shikimate dehydrogenase / quinate dehydrogenase (ydiB), Shikimate dehydrogenase (aroE); EC 1.1.1.282; in Cytosol
8. Water + D-Erythrose 4-phosphate + Phosphoenolpyruvic acid => 3-deoxy-D-arabino-heptulosonate-7-phosphate + Phosphate; catalyst: 2-dehydro-3-deoxyphosphoheptonate aldolase (aroF, aroH, aroG); EC 2.5.1.54
9. 3-deoxy-D-arabino-heptulosonate-7-phosphate => 3-Dehydroquinate + Phosphate; catalyst: 3-dehydroquinate synthase (aroB); EC 4.2.3.4

Linked pathways
Pentose Phosphate (SMP0000912) via D-Erythrose 4-phosphate; Folate Biosynthesis (SMP0000925) via Chorismate; Biosynthesis of Siderophore Group Nonribosomal Peptides (SMP0000783) via Chorismate

Proteins
Chorismate synthase (aroC, P12008); 3-dehydroquinate synthase (aroB, P07639); Shikimate dehydrogenase (aroE, P15770); Phospho-2-dehydro-3-deoxyheptonate aldolase, Trp-sensitive (aroH, P00887); Phospho-2-dehydro-3-deoxyheptonate aldolase, Tyr-sensitive (aroF, P00888); Shikimate kinase 2 (aroL, P0A6E1); Quinate/shikimate dehydrogenase (ydiB, P0A6D5); 3-phosphoshikimate 1-carboxyvinyltransferase (aroA, P0A6D3); Phospho-2-dehydro-3-deoxyheptonate aldolase, Phe-sensitive (aroG, P0AB91); 3-dehydroquinate dehydratase (aroD, P05194)

Metabolites
3-Dehydroquinate; 3-dehydroshikimate; 3-deoxy-D-arabino-heptulosonate-7-phosphate; 5-enolpyruvyl-shikimate 3-phosphate; Adenosine diphosphate; Adenosine triphosphate; Chorismate; D-Erythrose 4-phosphate; Hydrogen Ion; NADP; NADPH; Phosphate; Phosphoenolpyruvic acid; Quinate; Shikimic acid; Water; shikimate 3-phosphate

References
PMID 3912512, PMID 9398312, PMID 3284585, PMID 3277621, PMID 16606699, PMID 2572582, PMID 12624088, PMID 2514789, PMID 4979440, PMID 19271774, PMID 4942558, PMID 11034781, PMID 12521268, PMID 7848266, PMID 7559411, PMID 8703965, PMID 8674765, PMID 4939760, PMID 4218228, PMID 2857723, PMID 6146618, PMID 6396419, PMID 1677907